choline(out) + n Na(+)(out) = choline(in) + n Na(+)(in)
Rhea reaction RHEA:76443

Left side:
- choline (outside): CHEBI:15354; formula C5H14NO, charge 1; SMILES C[N+](C)(C)CCO
- n x Na(+) [sodium(1+)] (outside): CHEBI:29101; formula Na, charge 1; SMILES [Na+]
Right side:
- choline (inside): CHEBI:15354; formula C5H14NO, charge 1; SMILES C[N+](C)(C)CCO
- n x Na(+) [sodium(1+)] (inside): CHEBI:29101; formula Na, charge 1; SMILES [Na+]
Reaction SMILES (left to right): C[N+](C)(C)CCO.[Na+].[Na+].[Na+].[Na+].[Na+]>>C[N+](C)(C)CCO.[Na+].[Na+].[Na+].[Na+].[Na+]
Status: approved, transport across a membrane, chemically balanced.
Gene Ontology function: GO:0005307 choline:sodium symporter activity

Enzymes curated in Swiss-Prot (3 proteins, 3 organisms):
- Homo sapiens (Human): SLC5A7, High affinity choline transporter 1 (Q9GZV3; experimental; PMID:11027560, PMID:11068039, PMID:12237312, PMID:12969261, PMID:17005849, PMID:23132865, PMID:23141292, PMID:27569547, PMID:40972734)
- Mus musculus (Mouse): Slc5a7, High affinity choline transporter 1 (Q8BGY9; experimental; PMID:11709061, PMID:15173594)
- Rattus norvegicus (Rat): Slc5a7, High affinity choline transporter 1 (Q9JMD7; experimental; PMID:10649566)

Literature: PMID:17005849
